# Hemicrania
Organism: Homo sapiens
Source: DisGeNet, disease

Members (5):
1. CSF3, GNRH1, IFNA2, IL6, OXT